plasmalogen synthase
Rhea reaction RHEA:10344

Enzyme classification: EC 2.3.1.25, plasmalogen synthase
Equation: a 1-O-(1Z-alkenyl)-sn-glycero-3-phosphocholine + an acyl-CoA = a 1-O-(1Z-alkenyl)-2-acyl-sn-glycero-3-phosphocholine + CoA
Left side:
- a 1-O-(1Z-alkenyl)-sn-glycero-3-phosphocholine [1-(Z)-alk-1-enyl-sn-glycero-3-phosphocholine]: CHEBI:77287; formula C10H21NO6PR, charge 0; SMILES */C=C\OC[C@@H](O)COP(=O)([O-])OCC[N+](C)(C)C
- an acyl-CoA [acyl-CoA(4−)]: CHEBI:58342; formula C22H31N7O17P3SR, charge -4; SMILES [1*]C(=O)SCCNC(=O)CCNC(=O)[C@H](O)C(C)(C)COP(=O)([O-])OP(=O)([O-])OC[C@H]1O[C@@H](n2cnc3c(N)ncnc32)[C@H](O)[C@@H]1OP(=O)([O-])[O-]
Right side:
- a 1-O-(1Z-alkenyl)-2-acyl-sn-glycero-3-phosphocholine [1-(Z)-alk-1-enyl-2-acyl-sn-glycero-3-phosphocholine]: CHEBI:77286; formula C11H20NO7PR2, charge 0; SMILES */C=C\OC[C@H](COP(=O)([O-])OCC[N+](C)(C)C)OC(*)=O
- CoA [coenzyme A(4−)]: CHEBI:57287; formula C21H32N7O16P3S, charge -4; SMILES CC(C)(COP(=O)([O-])OP(=O)([O-])OC[C@H]1O[C@@H](n2cnc3c(N)ncnc32)[C@H](O)[C@@H]1OP(=O)([O-])[O-])[C@@H](O)C(=O)NCCC(=O)NCCS
Reaction SMILES (left to right): */C=C\OC[C@@H](O)COP(=O)([O-])OCC[N+](C)(C)C.[1*]C(=O)SCCNC(=O)CCNC(=O)[C@H](O)C(C)(C)COP(=O)([O-])OP(=O)([O-])OC[C@H]1O[C@@H](N2C=NC3=C2N=CN=C3N)[C@H](O)[C@@H]1OP(=O)([O-])[O-]>>*/C=C\OC[C@H](COP(=O)([O-])OCC[N+](C)(C)C)OC(*)=O.CC(C)(COP(=O)([O-])OP(=O)([O-])OC[C@H]1O[C@@H](N2C=NC3=C2N=CN=C3N)[C@H](O)[C@@H]1OP(=O)([O-])[O-])[C@@H](O)C(=O)NCCC(=O)NCCS
Status: approved, chemically balanced.
Gene Ontology function: GO:0047159 plasmalogen synthase activity
Cross-references: MetaCyc PLASMALOGEN-SYNTHASE-RXN; KEGG R03109
General form of 3 reaction(s):
- a 1-O-(1Z-alkenyl)-sn-glycero-3-phosphocholine + (9Z)-octadecenoyl-CoA = 1-O-(1Z)-alkenyl-2-(9Z)-octadecenoyl-sn-glycero-3-phosphocholine + CoA (RHEA:37627)
- a 1-O-(1Z-alkenyl)-sn-glycero-3-phosphocholine + acetyl-CoA = 1-O-(1Z)-alkenyl-2-acetyl-sn-glycero-3-phosphocholine + CoA (RHEA:37711)
- a 1-O-(1Z-alkenyl)-sn-glycero-3-phosphocholine + hexadecanoyl-CoA = 1-O-(1Z)-alkenyl-2-hexadecanoyl-sn-glycero-3-phosphocholine + CoA (RHEA:37819)

Enzymes curated in Swiss-Prot (8 proteins, 4 organisms):
- Mus musculus (Mouse): Lpcat1, Lysophosphatidylcholine acyltransferase 1 (Q3TFD2; experimental; PMID:16704971, PMID:18285344); Lpcat2, Lysophosphatidylcholine acyltransferase 2 (Q8BYI6; experimental; PMID:17182612)
- Danio rerio (Zebrafish) (Brachydanio rerio): lpcat1, Lysophosphatidylcholine acyltransferase 1 (Q1LWG4; by similarity); lpcat2, Lysophosphatidylcholine acyltransferase 2 (Q502J0; by similarity)
- Homo sapiens (Human): LPCAT2, Lysophosphatidylcholine acyltransferase 2 (Q7L5N7; by similarity); LPCAT1, Lysophosphatidylcholine acyltransferase 1 (Q8NF37; by similarity)
- Rattus norvegicus (Rat): Lpcat2, Lysophosphatidylcholine acyltransferase 2 (P0C1Q3; by similarity); Lpcat1, Lysophosphatidylcholine acyltransferase 1 (Q1HAQ0; by similarity)

Literature: PMID:3753462, PMID:18287005, PMID:19445718
